Linagliptin
Rattus norvegicus, Comparative Toxicogenomics Database, MeSH D000069476

Linagliptin results in decreased activity of protein:
- Dpp4 (PMID 22125632)

Interactions in context:
- Linagliptin inhibits the reaction [Cisplatin results in decreased phosphorylation of AKT1 protein] (PMID 39102946)
- Linagliptin inhibits the reaction [Cisplatin results in increased expression of CST3 protein] (PMID 39102946)
- Linagliptin inhibits the reaction [Acetic Acid results in decreased expression of DUSP1 mRNA] (PMID 35122774)
- Linagliptin inhibits the reaction [Cisplatin results in decreased expression of FOXO3 protein] (PMID 39102946)
- indole-3-carbinol promotes the reaction [Linagliptin inhibits the reaction [Letrozole results in decreased expression of HMOX1 protein]] (PMID 28619389)
- Linagliptin inhibits the reaction [Letrozole results in decreased expression of HMOX1 protein] (PMID 28619389)
- Linagliptin promotes the reaction [indole-3-carbinol inhibits the reaction [Letrozole results in decreased expression of HMOX1 protein]] (PMID 28619389)
- indole-3-carbinol promotes the reaction [Linagliptin inhibits the reaction [Letrozole results in increased expression of IL10 protein]] (PMID 28619389)
- Linagliptin inhibits the reaction [Acetic Acid results in decreased expression of IL10 protein] (PMID 35122774)
- Linagliptin inhibits the reaction [Letrozole results in increased expression of IL10 protein] (PMID 28619389)
- Linagliptin promotes the reaction [indole-3-carbinol inhibits the reaction [Letrozole results in increased expression of IL10 protein]] (PMID 28619389)
- Linagliptin inhibits the reaction [Acetic Acid results in increased expression of IL6 protein] (PMID 35122774)
- indole-3-carbinol promotes the reaction [Linagliptin inhibits the reaction [Letrozole results in increased expression of INS1 protein]] (PMID 28619389)
- Linagliptin inhibits the reaction [Letrozole results in increased expression of INS1 protein] (PMID 28619389)
- Linagliptin promotes the reaction [indole-3-carbinol inhibits the reaction [Letrozole results in increased expression of INS1 protein]] (PMID 28619389)
- Linagliptin inhibits the reaction [Acetic Acid results in increased phosphorylation of JAK2 protein] (PMID 35122774)
- indole-3-carbinol promotes the reaction [Linagliptin inhibits the reaction [Letrozole results in increased expression of LHB protein]] (PMID 28619389)
- Linagliptin inhibits the reaction [Letrozole results in increased expression of LHB protein] (PMID 28619389)
- Linagliptin promotes the reaction [indole-3-carbinol inhibits the reaction [Letrozole results in increased expression of LHB protein]] (PMID 28619389)
- Linagliptin inhibits the reaction [Cisplatin results in increased phosphorylation of MAPK1 protein] (PMID 39102946)
- Linagliptin inhibits the reaction [Cisplatin results in increased phosphorylation of MAPK3 protein] (PMID 39102946)
- Linagliptin inhibits the reaction [Acetic Acid results in increased expression of MTOR mRNA] (PMID 35122774)
- indole-3-carbinol promotes the reaction [Linagliptin inhibits the reaction [Letrozole results in decreased expression of NFE2L2 protein]] (PMID 28619389)
- Linagliptin inhibits the reaction [Letrozole results in decreased expression of NFE2L2 protein] (PMID 28619389)
- Linagliptin promotes the reaction [indole-3-carbinol inhibits the reaction [Letrozole results in decreased expression of NFE2L2 protein]] (PMID 28619389)
- Linagliptin inhibits the reaction [Acetic Acid results in decreased expression of NR0B2 mRNA] (PMID 35122774)
- Linagliptin inhibits the reaction [Cisplatin results in decreased expression of PINK1] (PMID 39102946)
- Linagliptin inhibits the reaction [Acetic Acid results in decreased expression of PPARGC1A mRNA] (PMID 35122774)
- Linagliptin inhibits the reaction [Cisplatin results in decreased expression of PPARGC1A] (PMID 39102946)
- Linagliptin inhibits the reaction [Cisplatin results in decreased expression of PRKN] (PMID 39102946)
- indole-3-carbinol promotes the reaction [Linagliptin inhibits the reaction [Letrozole affects the localization of RELA protein]] (PMID 28619389)
- Linagliptin inhibits the reaction [Acetic Acid results in increased expression of RELA protein] (PMID 35122774)
- Linagliptin inhibits the reaction [Letrozole affects the localization of RELA protein] (PMID 28619389)
- Linagliptin promotes the reaction [indole-3-carbinol inhibits the reaction [Letrozole affects the localization of RELA protein]] (PMID 28619389)
- Linagliptin inhibits the reaction [Acetic Acid results in decreased expression of SIRT1 mRNA] (PMID 35122774)
- Linagliptin inhibits the reaction [Cisplatin results in decreased expression of SIRT3 mRNA] (PMID 39102946)
- Linagliptin inhibits the reaction [Acetic Acid results in increased expression of SOCS3 mRNA] (PMID 35122774)
- Linagliptin inhibits the reaction [Cisplatin results in increased expression of SQSTM1] (PMID 39102946)
- Linagliptin inhibits the reaction [Acetic Acid results in increased phosphorylation of STAT3 protein] (PMID 35122774)
- indole-3-carbinol promotes the reaction [Linagliptin inhibits the reaction [Letrozole results in increased expression of TGFB1 protein]] (PMID 28619389)
- Linagliptin inhibits the reaction [Letrozole results in increased expression of TGFB1 protein] (PMID 28619389)
- Linagliptin promotes the reaction [indole-3-carbinol inhibits the reaction [Letrozole results in increased expression of TGFB1 protein]] (PMID 28619389)
- indole-3-carbinol promotes the reaction [Linagliptin inhibits the reaction [Letrozole results in increased expression of TNF protein]] (PMID 28619389)
- Linagliptin inhibits the reaction [Acetic Acid results in increased expression of TNF protein] (PMID 35122774)
- Linagliptin inhibits the reaction [Letrozole results in increased expression of TNF protein] (PMID 28619389)
- Linagliptin promotes the reaction [indole-3-carbinol inhibits the reaction [Letrozole results in increased expression of TNF protein]] (PMID 28619389)

Effects on cell and tissue processes:
- Linagliptin inhibits the reaction [Letrozole results in increased cell migration], in Cells (PMID 28619389)
- indole-3-carbinol promotes the reaction [Linagliptin inhibits the reaction [Letrozole results in increased cholesterol biosynthetic process]], in Serum (PMID 28619389)
- Linagliptin inhibits the reaction [Letrozole results in increased cholesterol biosynthetic process], in Serum (PMID 28619389)
- Linagliptin promotes the reaction [indole-3-carbinol inhibits the reaction [Letrozole results in increased cholesterol biosynthetic process]], in Serum (PMID 28619389)
- Linagliptin inhibits the reaction [[Cisplatin affects creatinine metabolic process] which results in increased abundance of Creatinine], in Serum (PMID 39102946)
- indole-3-carbinol promotes the reaction [Linagliptin inhibits the reaction [Letrozole results in increased estrogen biosynthetic process]], in Plasma (PMID 28619389)
- Linagliptin inhibits the reaction [Letrozole results in increased estrogen biosynthetic process], in Plasma (PMID 28619389)
- Linagliptin promotes the reaction [indole-3-carbinol inhibits the reaction [Letrozole results in increased estrogen biosynthetic process]], in Plasma (PMID 28619389)
- Linagliptin inhibits the reaction [[Cisplatin affects glutathione metabolic process] which results in decreased abundance of Glutathione], in Kidney (PMID 39102946)
- Linagliptin inhibits the reaction [Acetic Acid results in increased leukocyte migration involved in inflammatory response], in Colon (PMID 35122774)
- indole-3-carbinol promotes the reaction [Linagliptin inhibits the reaction [Letrozole results in increased lipid catabolic process]] (PMID 28619389)
- Linagliptin inhibits the reaction [Letrozole results in increased lipid catabolic process] (PMID 28619389)
- Linagliptin promotes the reaction [indole-3-carbinol inhibits the reaction [Letrozole results in increased lipid catabolic process]] (PMID 28619389)
- Linagliptin inhibits the reaction [[Cisplatin results in increased lipid oxidation] which results in increased abundance of Malondialdehyde], in Kidney (PMID 39102946)
- Linagliptin inhibits the reaction [Acetic Acid results in increased necrotic cell death], in Colon (PMID 35122774)
- Linagliptin inhibits the reaction [[Cisplatin results in increased nitric oxide metabolic process] which results in increased abundance of Nitric Oxide], in Kidney (PMID 39102946)
- indole-3-carbinol promotes the reaction [Linagliptin inhibits the reaction [Letrozole results in increased progesterone biosynthetic process]], in Plasma (PMID 28619389)
- Linagliptin inhibits the reaction [Letrozole results in increased progesterone biosynthetic process], in Plasma (PMID 28619389)
- Linagliptin promotes the reaction [indole-3-carbinol inhibits the reaction [Letrozole results in increased progesterone biosynthetic process]], in Plasma (PMID 28619389)
- Linagliptin inhibits the reaction [Cisplatin results in decreased superoxide dismutase activity], in Kidney (PMID 39102946)
- indole-3-carbinol promotes the reaction [Linagliptin inhibits the reaction [Letrozole results in increased testosterone biosynthetic process]], in Plasma (PMID 28619389)
- Linagliptin inhibits the reaction [Letrozole results in increased testosterone biosynthetic process], in Plasma (PMID 28619389)
- Linagliptin promotes the reaction [indole-3-carbinol inhibits the reaction [Letrozole results in increased testosterone biosynthetic process]], in Plasma (PMID 28619389)
- indole-3-carbinol promotes the reaction [Linagliptin inhibits the reaction [Letrozole results in increased triglyceride biosynthetic process]], in Serum (PMID 28619389)
- Linagliptin inhibits the reaction [Letrozole results in increased triglyceride biosynthetic process], in Serum (PMID 28619389)
- Linagliptin promotes the reaction [indole-3-carbinol inhibits the reaction [Letrozole results in increased triglyceride biosynthetic process]], in Serum (PMID 28619389)
